Pathway: L-arginine degradation via AST pathway
Organism: Escherichia coli O8 (strain IAI1)

Class: Amino-acid degradation

Sub-pathway: L-glutamate and succinate from L-arginine
Step 1 of 5: Arginine N-succinyltransferase, gene astA (ECIAI1_1808), UniProt B7M1F9, EC 2.3.1.109
  succinyl-CoA + L-arginine = N(2)-succinyl-L-arginine + CoA + H(+) [RHEA:15185]
  Evidence for the pathway: by sequence model
Step 2 of 5: N-succinylarginine dihydrolase, gene astB (ECIAI1_1806), UniProt B7M1F7, EC 3.5.3.23
  N(2)-succinyl-L-arginine + 2 H2O + 2 H(+) = N(2)-succinyl-L-ornithine + 2 NH4(+) + CO2 [RHEA:19533]
  Function: Catalyzes the hydrolysis of N(2)-succinylarginine into N(2)-succinylornithine, ammonia and CO(2).
  Evidence for the pathway: by sequence model
Step 3 of 5: Succinylornithine transaminase, gene astC (ECIAI1_1809), UniProt B7M1G0, EC 2.6.1.81
  N(2)-succinyl-L-ornithine + 2-oxoglutarate = N-succinyl-L-glutamate 5-semialdehyde + L-glutamate [RHEA:16953]
  Cofactors: pyridoxal 5'-phosphate
  Evidence for the pathway: by sequence model
Step 4 of 5: N-succinylglutamate 5-semialdehyde dehydrogenase, gene astD (ECIAI1_1807), UniProt B7M1F8, EC 1.2.1.71
  N-succinyl-L-glutamate 5-semialdehyde + NAD(+) + H2O = N-succinyl-L-glutamate + NADH + 2 H(+) [RHEA:10812]
  Function: Catalyzes the NAD-dependent reduction of succinylglutamate semialdehyde into succinylglutamate.
  Evidence for the pathway: by sequence model
Step 5 of 5: Succinylglutamate desuccinylase, gene astE (ECIAI1_1805), UniProt B7M1F6, EC 3.5.1.96
  N-succinyl-L-glutamate + H2O = L-glutamate + succinate [RHEA:15169]
  Cofactors: Zn(2+)
  Function: Transforms N(2)-succinylglutamate into succinate and glutamate.
  Evidence for the pathway: by sequence model
